Caption: The pineapple transcripts encoding enzymes (highlighted) involved in the pathway was identified by BLASTx (e-06 cutoff). Numbers in brackets are the total number of UTs encode for the enzyme.
Paper: De Novo Assembly, Characterization and Functional Annotation of Pineapple Fruit Transcriptome through Massively Parallel Sequencing. Wen Dee Ong, et al. PLoS One. 2012;7(10):e46937. PMC3473051, F7
Pathway figure: De Novo Assembly, Characterization and Functional Annotation of Pineapple Fruit Transcriptome through Massively Parallel Sequencing
